EC 7.6.2.2: ABC-type xenobiotic transporter (BRENDA) (part 19 of 19)

Organism:
- MRP5; Homo sapiens [Wijnholds 2000]

KM (mM):
- 0.0069 leukotriene C4/in pH 7.0, 37°C, recombinant MRP2; Macaca fascicularis [Yasunaga 2008]
- 0.0108 vinblastine/in pH 7.0, 37°C, recombinant MRP2; Macaca fascicularis [Yasunaga 2008]
- 0.0109 leukotriene C4/in pH 7.0, 37°C, recombinant MRP2; Homo sapiens [Yasunaga 2008]
- 0.0115 2,4-dinitrophenyl-S-glutathione pH 7.0, 37°C, recombinant MRP2; Macaca fascicularis [Yasunaga 2008]
- 0.0263 Estrone 3-sulfate pH 7.0, 37°C, recombinant MRP2; Macaca fascicularis [Yasunaga 2008]
- 0.052 vinblastine/in pH 7.0, 37°C, recombinant MRP2; Homo sapiens [Yasunaga 2008]
- 0.075 17beta-estradiol 17-(beta-D-glucuronide) pH 7.0, 37°C, recombinant MRP2; Macaca fascicularis [Yasunaga 2008]
- 0.108 2,4-dinitrophenyl-S-glutathione pH 7.0, 37°C, recombinant MRP2; Homo sapiens [Yasunaga 2008]
- 0.134 Estrone 3-sulfate pH 7.0, 37°C, recombinant MRP2; Homo sapiens [Yasunaga 2008]
- 0.154 probenecid pH 7.0, 37°C, recombinant MRP2; Macaca fascicularis [Yasunaga 2008]
- 0.195 17beta-estradiol 17-(beta-D-glucuronide) pH 7.0, 37°C, recombinant MRP2; Homo sapiens [Yasunaga 2008]
- 0.282 methotrexate pH 7.0, 37°C, recombinant MRP2; Macaca fascicularis [Yasunaga 2008]
- 0.351 probenecid pH 7.0, 37°C, recombinant MRP2; Homo sapiens [Yasunaga 2008]
- 4.522 methotrexate pH 7.0, 37°C, recombinant MRP2; Homo sapiens [Yasunaga 2008]

pH Optimum:
- 7 assay at; Homo sapiens, Macaca fascicularis [Yasunaga 2008]

References:
[Wijnholds 2000] Wijnholds, J.; Mol, C.A.A.M.; van Deemter, L.; de Haas, M.; Scheffer, G.L.; Baas, F.; Beijnen, J.H.; Scheper, R.J.; Hatse, S.; de Clercq, E.; Balzarini, J.; Borst, P. Multidrug-resistance protein 5 is a multispecific organic anion transporter able to transport nucleotide analogs (2000), Proc. Natl. Acad. Sci. USA, 97, 7476-7481.
[Yasunaga 2008] Yasunaga, M.; Takemura, M.; Fujita, K.; Yabuuchi, H.; Wada, M.; Eur. J. Pharm. Sci. 35, 326-334 (2008) Molecular cloning and functional characterization of cynomolgus monkey multidrug resistance-associated protein 2 (MRP2)